Relations of Homo sapiens KCNK2 in Comparative Toxicogenomics Database, through Pathway Commons
Gene-to-gene relations here were derived automatically, often by joining two papers through a shared chemical. They need not mean that one gene acts on the other.

KCNK2 is affected by 14-Deoxy-11,12-didehydroandrographolide [PMID 22101062]; Arsenic Trioxide [PMID 26705709]; CGP 52608 [PMID 28238834]; Copper [PMID 20971185]; Dasatinib [PMID 20579391]; FR900359 [PMID 37730182]; Niflumic acid [PMID 16075240]; Resveratrol [PMID 23557933]; S-(1,2-dichlorovinyl)-L-cysteine [PMID 35811015]; aflatoxin B1 [PMID 30157460]; arachidonic acid [PMID 16075240]; aristolochic acid A [PMID 33212167]; arsenite(3-) [PMID 23974009]; benzo[a]pyrene [PMID 27901495, 30157460]; benzo[e]pyrene [PMID 30157460]; bisphenol A [PMID 31601247]; cadmium atom [PMID 24376830]; diltiazem [PMID 16075240]; flufenamic acid [PMID 16075240]; genistein [PMID 26865667]; halothane [PMID 16075240]; lipopolysaccharide [PMID 35811015]; mefenamic acid [PMID 16075240]; methapyrilene [PMID 30157460]; potassium chromate [PMID 22714537].
KCNK2 is affected by sodium arsenite [PMID 22714537, 34032870].
KCNK2 is in a complex with RORA.